Organism: Escherichia coli O81 (strain ED1a)

Member: Cysteine desulfurase IscS, gene iscS (ECED1_2961), UniProt B7MYG3, EC 2.8.1.7
  (sulfur carrier)-H + L-cysteine = (sulfur carrier)-SH + L-alanine [RHEA:43892]
  Cofactors: pyridoxal 5'-phosphate
  Location: Cytoplasm
  Function: Master enzyme that delivers sulfur to a number of partners involved in Fe-S cluster assembly, tRNA modification or cofactor biosynthesis. Catalyzes the removal of elemental sulfur and selenium atoms from cysteine and selenocysteine to produce alanine. Functions as a sulfur delivery protein for Fe-S cluster synthesis onto IscU, an Fe-S scaffold assembly protein, as well as other S acceptor proteins. Also functions as a selenium delivery protein in the pathway for the biosynthesis of selenophosphate.
  Evidence for the pathway: by sequence model
Member: Cysteine desulfuration protein SufE, gene sufE (ECED1_1878), UniProt B7MVF5
  Location: Cytoplasm
  Function: Participates in cysteine desulfuration mediated by SufS. Cysteine desulfuration mobilizes sulfur from L-cysteine to yield L-alanine and constitutes an essential step in sulfur metabolism for biosynthesis of a variety of sulfur-containing biomolecules. Functions as a sulfur acceptor for SufS, by mediating the direct transfer of the sulfur atom from the S-sulfanylcysteine of SufS, an intermediate product of cysteine desulfuration process.
  Evidence for the pathway: by sequence model
Member: Cysteine desulfurase, gene sufS (ECED1_1879), UniProt B7MV59, EC 2.8.1.7, 4.4.1.16
  (sulfur carrier)-H + L-cysteine = (sulfur carrier)-SH + L-alanine [RHEA:43892]
  L-selenocysteine + AH2 = hydrogenselenide + L-alanine + A + H(+) [RHEA:11632]
  Cofactors: pyridoxal 5'-phosphate
  Location: Cytoplasm
  Evidence for the pathway: by sequence model

Pathway: iron-sulfur cluster biosynthesis (cofactor biosynthesis) in Escherichia coli O81 (strain ED1a).
